An enzyme class
Reactions measured:
- Dihydrogen carbonate <-> H2O + CO2

EC 4.2.1.1, carbonate dehydratase (SABIO-RK enzyme)
Other names: carbonate hydro-lyase (carbon-dioxide-forming); carbonic anhydrase; anhydrase; carbonate anhydrase; carbonic acid anhydrase; carboxyanhydrase; carbonic anhydrase A; carbonate hydro-lyase
Class: Lyases > Carbon-oxygen lyases > Hydro-lyases